general nucleoside transport system permease protein
KEGG ortholog K23535
Symbol: nupB

## Pathways
- ABC transporters (map02010)

## Functional classification
- KEGG Orthology (KO) > Brite Hierarchies > Protein families: signaling and cellular processes > Transporters
- Transporters > ABC transporters, prokaryotic type > Saccharide, polyol, and lipid transporters > General nucleoside transporter

## Genes in model organisms
- Bacillus subtilis subsp. subtilis 168: yufP
- Pseudomonas aeruginosa PAO1: PA0137

## Cross-references
- COG: COG4603
- TC: 3.A.1.2.10 3.A.1.2.12 3.A.1.2.17 3.A.1.2.31

## References
- Martinussen J et al. Two nucleoside transporters in Lactococcus lactis with different substrate specificities. Microbiology 156:3148-57 (2010) doi:10.1099/mic.0.039818-0
